Organism: Bacillus cereus (strain ATCC 10987 / NRS 248)

Member: Arginine regulator, gene argR1 (BCE_0471), UniProt Q73E88
  Location: Cytoplasm
  Function: Regulates the transcription of the arc operon, involved in arginine catabolism.

Sub-pathway: carbamoyl phosphate from L-arginine
Step 1 of 2: Arginine deiminase, gene arcA (BCE_0472), UniProt Q73E87, EC 3.5.3.6
  L-arginine + H2O = L-citrulline + NH4(+) [RHEA:19597]
  Location: Cytoplasm
  Evidence for the pathway: by sequence model
Step 2 of 2: Ornithine carbamoyltransferase, catabolic, gene arcB (BCE_0473), UniProt Q73E86, EC 2.1.3.3
  carbamoyl phosphate + L-ornithine = L-citrulline + phosphate + H(+) [RHEA:19513]
  Location: Cytoplasm
  Evidence for the pathway: by sequence model

Pathway: L-arginine degradation via ADI pathway (amino-acid degradation) in Bacillus cereus (strain ATCC 10987 / NRS 248).
